Ptgdr (MGI:MGI:102966)
GO-CAM causal activity model. Organism: Mus musculus.

Annotated activities:
- Ptgdr acts causally upstream of or within cellular response to prostaglandin D stimulus [mutant phenotype: PMID 11562489]
- Ptgdr acts causally upstream of or within sleep [mutant phenotype: PMID 11562489]
- Ptgdr acts causally upstream of or within male sex determination [mutant phenotype: PMID 16185683]
- Ptgdr acts causally upstream of or within adenosine metabolic process [mutant phenotype: PMID 11562489]
- Ptgdr acts causally upstream of or within inflammatory response [mutant phenotype: PMID 15834430]
- Ptgdr has prostaglandin D receptor activity [direct assay: PMID 12878180]
- Ptgdr has prostaglandin J receptor activity [direct assay: PMID 12878180]
Other statements:
- Ptgdr (located in plasma membrane (part of telencephalon arachnoid mater; part of cell)) [direct assay: PMID 11562489]